Organisms with evidence: not recorded in this copy
Source: MetaCyc
The source copy stores no step order; order and directions below are inferred from shared metabolites.

Reaction steps:
1. a dodecanoyl-[acp] + α-Kdo-(2->4)-α-Kdo-(2->6)-lipid IVA (P. putida) => α-Kdo-(2->4)-α-Kdo-(2->6)-(lauroyl)-lipid IVA (P. putida) + a soluble [acyl-carrier protein] (EC 2.3.1.241)
   no enzyme is linked to this step in the database
2. a dodecanoyl-[acp] + α-Kdo-(2->4)-α-Kdo-(2->6)-(lauroyl)-lipid IVA (P. putida) => α-Kdo-(2->4)-α-Kdo-(2->6)-lipid A form C (P. putida) + a soluble [acyl-carrier protein] (EC 2.3.1.-)
   no enzyme is linked to this step in the database
3. α-Kdo-(2->4)-α-Kdo-(2->6)-lipid A form C (P. putida) + 2-oxoglutarate + oxygen => α-Kdo-(2->4)-α-Kdo-(2->6)-lipid A form A (P. putida) + succinate + CO2 (EC 1.14.11.-)
   enzyme: LpxO, gene not recorded
4. α-Kdo-(2->4)-α-Kdo-(2->6)-lipid A form A (P. putida) + H2O => α-Kdo-(2->4)-α-Kdo-(2->6)-lipid A form B (P. putida) + (3R)-3-hydroxydecanoate + H+
   no enzyme is linked to this step in the database
5. α-Kdo-(2->4)-α-Kdo-(2->6)-lipid A form C (P. putida) + H2O => α-Kdo-(2->4)-α-Kdo-(2->6)-lipid A form D (P. putida) + (3R)-3-hydroxydecanoate + H+
   no enzyme is linked to this step in the database
   follows step 2

This is the pathway (Kdo)2-lipid A biosynthesis (P. putida)

Identifier: PWY-8075
Pathway class: Kdo-lipid A biosynthesis
Expected taxonomic range: Viridiplantae; Pseudomonadota
